DENND2A: pathway-derived functional interactions
Reactome functional interaction network. Organism: Homo sapiens.

- DENND2A acts on [catalysis] CHM, CHML, GDI1, GDI2, RAB9A.